Organism: Homo sapiens

Regulation collected from pathway and interaction resources:
AR (Androgen receptor) regulates transcription of [this gene product] [HTRIdb; PMID 20610535]

Intercellular roles and location: intracellular, peripheral, plasma membrane, receptor, transmembrane, transporter

Target: SLC9A4
Identifier: Q6AI14
Protein name: Sodium/hydrogen exchanger 4